Atovaquone
Rattus norvegicus, Comparative Toxicogenomics Database, MeSH D053626

Atovaquone results in decreased activity of protein:
- Dhodh (PMID 10658902)
